Curated chemical-gene interactions, Comparative Toxicogenomics Database
Organism: Homo sapiens

Interactions in context:
- CYP2A13 gene polymorphism inhibits the reaction [CYP2A13 protein results in increased metabolism of the compound] (PMID 18669584, 18669584)
- CYP2A13 protein results in increased metabolism of the compound (PMID 18669584)
- CYP2A6 protein results in increased metabolism of the compound (PMID 9007030)

Compound: Hempa (MeSH D006492)
